GPR35 (HGNC:4492)
Organism: Homo sapiens
Type: Gene Ontology causal activity model

Activities:
1. activity of GPR35 [PMID 25411203]
   is causally upstream of or within chemokine-mediated signaling pathway [PMID 25411203]

Gene products: GPR35